iECDH1ME8569_1439: Threonine and Lysine Metabolism
Organism: Escherichia coli DH1
19 reactions and 19 genes.
The model file names no subsystems; reactions are grouped by the subsystem or pathway that their identifiers have in BiGG, VMH, KEGG or MetaCyc, so a group may be only a fragment of its pathway.

1. Aspartate kinase (ASPK), EC 2.7.2.4
   L-Aspartate + ATP <=> 4-Phospho-L-aspartate + ADP  (cytosol)
   Genes: thrA [ECDH1ME8569_0002] or metL [ECDH1ME8569_3809] or lysC [ECDH1ME8569_3880]

2. Aspartate-semialdehyde dehydrogenase (ASAD), EC 1.2.1.11
   L-Aspartate 4-semialdehyde + NADP+ + Phosphate <=> 4-Phospho-L-aspartate + H+ + NADPH  (cytosol)
   Genes: asd [ECDH1ME8569_3311]

3. L-allo-threonine dehydrogenase (ATHRDHr), EC 1.1.1.381
   L-Allo-threonine + NADP+ <=> L-2-Amino-3-oxobutanoate + H+ + NADPH  (cytosol)
   Genes: ydfG [ECDH1ME8569_1482]

4. L-2-amino-3-oxobutanoate decarboxylation (spontaneous) (AOBUTDs), EC 1.1.1.381
   L-2-Amino-3-oxobutanoate + H+ => Aminoacetone + CO2  (cytosol)
   Genes: none (spontaneous)

5. Aminopropanol dehydrogenase reversible (APPLDHr), EC 2.3.1.37, 1.1.1.75
   Aminoacetone + H+ + NADH <=> 1-Aminopropan-2-ol + NAD+  (cytosol)
   Genes: gldA [ECDH1ME8569_3814]

6. Homoserine dehydrogenase (NADPH) (HSDy), EC 1.1.1.3
   L-Homoserine + NADP+ <=> L-Aspartate 4-semialdehyde + H+ + NADPH  (cytosol)
   Genes: metL [ECDH1ME8569_3809] or thrA [ECDH1ME8569_0002]

7. Dihydrodipicolinate synthase (DHDPS)
   L-Aspartate 4-semialdehyde + Pyruvate => 2,3-Dihydrodipicolinate + 2 H2O + H+  (cytosol)
   Genes: dapA [ECDH1ME8569_2404]

8. Dihydrodipicolinate reductase (NADPH) (DHDPRy), EC 1.3.1.26
   2,3-Dihydrodipicolinate + H+ + NADPH => NADP+ + 2,3,4,5-Tetrahydrodipicolinate  (cytosol)
   Genes: dapB [ECDH1ME8569_0028]

9. Tetrahydrodipicolinate succinylase (THDPS), EC 2.3.1.117
   H2O + Succinyl-CoA + 2,3,4,5-Tetrahydrodipicolinate => CoA + N-Succinyl-2-L-amino-6-oxoheptanedioate  (cytosol)
   Genes: dapD [ECDH1ME8569_0159]

10. Succinyldiaminopimelate transaminase (SDPTA), EC 2.6.1.17
   2-Oxoglutarate + N-Succinyl-LL-2,6-diaminoheptanedioate <=> L-Glutamate + N-Succinyl-2-L-amino-6-oxoheptanedioate  (cytosol)
   Genes: argD [ECDH1ME8569_3239]

11. Homoserine kinase (HSK), EC 2.7.1.39
   ATP + L-Homoserine => ADP + H+ + O-Phospho-L-homoserine  (cytosol)
   Genes: thrB [ECDH1ME8569_0003]

12. Threonine synthase (THRS), EC 4.2.3.1
   H2O + O-Phospho-L-homoserine => Phosphate + L-Threonine  (cytosol)
   Genes: thrC [ECDH1ME8569_0004]

13. Threonine aldolase (THRA), EC 4.1.2.5, 4.1.2.48
   L-Threonine => Acetaldehyde + Glycine  (cytosol)
   Genes: glyA [ECDH1ME8569_2478] or ltaE [ECDH1ME8569_0822]

14. Phospho-L-threonine phosphatase (periplasmic) (PTHRpp), EC 3.1.3
   H2O + L-Threonine O-3-phosphate => Phosphate + L-Threonine  (periplasm)
   Genes: aphA [ECDH1ME8569_3913]

15. Succinyl-diaminopimelate desuccinylase (SDPDS), EC 3.5.1.18
   H2O + N-Succinyl-LL-2,6-diaminoheptanedioate => LL-2,6-Diaminoheptanedioate + Succinate  (cytosol)
   Genes: dapE [ECDH1ME8569_2397]

16. Diaminopimelate epimerase (DAPE), EC 5.1.1.7
   LL-2,6-Diaminoheptanedioate <=> Meso-2,6-Diaminoheptanedioate  (cytosol)
   Genes: dapF [ECDH1ME8569_3689]

17. Diaminopimelate decarboxylase (DAPDC), EC 4.1.1.20
   Meso-2,6-Diaminoheptanedioate + H+ => CO2 + L-Lysine  (cytosol)
   Genes: lysA [ECDH1ME8569_2745]

18. Lysine decarboxylase (LYSDC), EC 4.1.1.18
   H+ + L-Lysine => 1,5-Diaminopentane + CO2  (cytosol)
   Genes: ldcC [ECDH1ME8569_0179]

19. L-allo-Threonine Aldolase (THRA2)
   L-Allo-threonine => Acetaldehyde + Glycine  (cytosol)
   Genes: glyA [ECDH1ME8569_2478] or ltaE [ECDH1ME8569_0822]

Genes: gldA, asd, thrA, metL, lysC, ydfG, lysA, dapF, dapB, dapA, thrB, ldcC, aphA, dapE, argD, thrC, dapD, glyA, ltaE